EGFR and ANXA3 to fluoropyrimidine resistance in fluoropyrimidine-treated gastric cancer patients
Construction of possible integrated predictive index based on EGFR and ANXA3 polymorphisms for chemotherapy response in fluoropyrimidine-treated Japanese gastric cancer patients using a bioinformatic method. Hiro Takahashi, et al. BMC Cancer. 2015;15:718. PMC4609065, F5

Hypothetical model of EGFR and ANXA3 to fluoropyrimidine resistance in fluoropyrimidine-treated gastric cancer patients. ANXA3 overexpression confers resistance tyrosine kinase inhibitors targeting ERBB/RAS pathway. High expression of DPD is associated with mutations in EGFR. DPD is an inactivating and rate-limiting enzyme for fluoropyrimidine

Automatic matches of the figure's words to Homo sapiens gene names (unchecked): ANXA3, KRAS, HRAS, ERBB2, EGFR, ERBB4, ERBB3, NRAS, DPYD
